Organism: Polaromonas sp. (strain JS666 / ATCC BAA-500)

Member: Lipoprotein signal peptidase, gene lspA (Bpro_3850), UniProt Q125P4, EC 3.4.23.36
  Release of signal peptides from bacterial membrane prolipoproteins. Hydrolyzes -Xaa-Yaa-Zaa-|-(S,diacylglyceryl)Cys-, in which Xaa is hydrophobic (preferably Leu), and Yaa (Ala or Ser) and Zaa (Gly or Ala) have small, neutral side chains.
  Location: Cell inner membrane; Multi-pass membrane protein
  Evidence for the pathway: by sequence model

Pathway: lipoprotein biosynthesis (signal peptide cleavage) (protein modification) in Polaromonas sp. (strain JS666 / ATCC BAA-500).
